Organism: Cenarchaeum symbiosum (strain A)

Sub-pathway: FMN from riboflavin (CTP route)
Step 1 of 1: Riboflavin kinase, gene ribK (CENSYa_0128), UniProt A0RTV6, EC 2.7.1.161
  riboflavin + CTP = CDP + FMN + H(+) [RHEA:25021]
  Cofactors: Mg(2+)
  Function: Catalyzes the CTP-dependent phosphorylation of riboflavin (vitamin B2) to form flavin mononucleotide (FMN).

Pathway: FMN biosynthesis (cofactor biosynthesis) in Cenarchaeum symbiosum (strain A).
